Mast/stem cell growth factor receptor (gene KIT, UniProt P43481, BMDBP01176)

Organism: Bos taurus
Type: enzyme
EC: 2.7.10.1
General function: Involved in ATP binding
Specific function: Tyrosine-protein kinase that acts as cell-surface receptor for the cytokine KITLG/SCF and plays an essential role in the regulation of cell survival and proliferation, hematopoiesis, stem cell maintenance, gametogenesis, mast cell development, migration and function, and in melanogenesis. In response to KITLG/SCF binding, KIT can activate several signaling pathways. Phosphorylates PIK3R1, PLCG1, SH2B2/APS and CBL. Activates the AKT1 signaling pathway by phosphorylation of PIK3R1, the regulatory subunit of phosphatidylinositol 3-kinase. Activated KIT also transmits signals via GRB2 and activation of RAS, RAF1 and the MAP kinases MAPK1/ERK2 and/or MAPK3/ERK1. Promotes activation of STAT family members STAT1, STAT3, STAT5A and STAT5B. Activation of PLCG1 leads to the production of the cellular signaling molecules diacylglycerol and inositol 1,4,5-trisphosphate. KIT signaling is modulated by protein phosphatases, and by rapid internalization and degradation of the receptor. Activated KIT promotes phosphorylation of the protein phosphatases PTPN6/SHP-1 and PTPRU, and of the transcription factors STAT1, STAT3, STAT5A and STAT5B. Promotes phosphorylation of PIK3R1, CBL, CRK (isoform Crk-II), LYN, MAPK1/ERK2 and/or MAPK3/ERK1, PLCG1, SRC and SHC1 (By similarity).

Associated metabolites:
ADP

Pathways:
Rac 1 cell motility signaling pathway (SMP0100484); Rac 1 Cell Motility Signaling Pathway (SMP0120885)